Organism: Mus musculus
Source: miRTarBase
Content: experimentally tested microRNA to target interactions; genes are those of the organism named

Weak evidence from HITS-CLIP聽, PMID 24038734 (1):
- Igfbp4 (insulin-like growth factor binding protein 4)

microRNA: hsa-miR-6744-5p
